BCL3: innate immunity interactions
Curated in InnateDB. Organism: Homo sapiens.

- BCL10 interacts with BCL3 (physical association). coimmunoprecipitation, epithelial cell, breast adenocarcinoma cell line, PMID 16280327; pull down, epithelial cell, breast adenocarcinoma cell line, PMID 16280327; affinity chromatography technology, PMID 16280327; anti bait coimmunoprecipitation, natural killer cell, lymphoma cell line, PMID 20235165
- BCL3 interacts with BIRC2 (physical association; BCL3 dna, BIRC2 dna). chromatin immunoprecipitation assay, lymphocyte, T-lymphocyte cell line, PMID 25089799
- BCL3 interacts with BIRC3 (physical association; BCL3 dna, BIRC3 dna). chromatin immunoprecipitation assay, lymphocyte, T-lymphocyte cell line, PMID 25089799
- BCL3 interacts with CTBP2 (physical association). affinity chromatography technology, PMID 20547759; coimmunoprecipitation, epithelial cell, embryonic kidney cell line, PMID 21988832; affinity chromatography technology, PMID 21988832
- BCL3 interacts with IL17A (physical association; BCL3 dna, IL17A dna). chromatin immunoprecipitation assay, lymphocyte, T-lymphocyte cell line, PMID 25089799
- BCL3 interacts with IL8 (physical association; BCL3 dna, IL8 dna). chromatin immunoprecipitation assay, lymphocyte, T-lymphocyte cell line, PMID 25089799
- BCL3 interacts with NFKB2 (physical association). coimmunoprecipitation, epithelial cell, non-small cell lung cancer cell, PMID 12808109; coimmunoprecipitation, T cell, anaplastic large cell lymphoma cell, PMID 16108830; affinity chromatography technology, PMID 20558726; affinity chromatography technology, PMID 17962807; affinity chromatography technology, PMID 20800578
- NFKB1 interacts with BCL3 (physical association). coimmunoprecipitation, T cell, anaplastic large cell lymphoma cell, PMID 16108830; coimmunoprecipitation, melanoma cell line, PMID 18668140; affinity chromatography technology, PMID 8428580; affinity chromatography technology, PMID 14678988; affinity chromatography technology, PMID 20547759; affinity chromatography technology, PMID 20558726; affinity chromatography technology, PMID 17962807; affinity chromatography technology, PMID 15829968; affinity chromatography technology, PMID 20800578
- NFKB1 interacts with BCL3 (physical association; BCL3 dna). chromatin immunoprecipitation assay, lymphocyte, T-lymphocyte cell line, PMID 25089799
- NFKB2 interacts with BCL3 (physical association; BCL3 dna). chromatin immunoprecipitation assay, lymphocyte, T-lymphocyte cell line, PMID 25089799
- REL interacts with BCL3 (physical association; BCL3 dna). chromatin immunoprecipitation assay, squamous epithelial cell, head and neck squamous cell carcinoma cell line, PMID 27132513
- RELA interacts with BCL3 (physical association; BCL3 dna). chromatin immunoprecipitation assay, lymphocyte, T-lymphocyte cell line, PMID 25089799
- TP63 interacts with BCL3 (physical association; BCL3 dna). chromatin immunoprecipitation assay, squamous epithelial cell, head and neck squamous cell carcinoma cell line, PMID 27132513
- TP73 interacts with BCL3 (physical association; BCL3 dna). chromatin immunoprecipitation assay, squamous epithelial cell, head and neck squamous cell carcinoma cell line, PMID 27132513